Published model iMO1056: Fructose and mannose metabolism
Organism: Pseudomonas aeruginosa PAO1
1 reaction and 1 gene.
The model file names no subsystems; reactions are grouped by the subsystem or pathway that their identifiers have in BiGG, VMH, KEGG or MetaCyc, so a group may be only a fragment of its pathway.

reaction | equation | compartment | EC | gene rule | PMID
GDP-mannose 6-dehydrogenase | GDP-D-mannose + H2O + 2 NAD+ ⇌ GDP-D-mannuronate + 3 H+ + 2 NADH | cytosol | - | algD [PA3540] | -